ST14: pathway-derived functional interactions
Reactome functional interaction network. Organism: Homo sapiens.

ST14 acts on [catalysis] FLG, KLK5.